RAB20 (Homo sapiens): relations recorded in Comparative Toxicogenomics Database
Pathway Commons computed the links between genes from records about chemicals. Many just mean that two genes share a chemical or a treatment in the cited papers.

RAB20 has its expression controlled by NOG [PMID 27188386]; TGFB1 [PMID 30165855].
RAB20 is affected by (-)-demecolcine [PMID 23649840]; 1-nitropyrene [PMID 19041380]; 17beta-estradiol [PMID 30165855]; 17beta-hydroxy-5alpha-androstan-3-one [PMID 29581250]; 4-\{[(5,5,8,8-tetramethyl-5,6,7,8-tetrahydronaphthalen-2-yl)carbonyl]amino\}benzoic acid [PMID 16982809]; Aflatoxin B2 alpha [PMID 30157460]; CGP 52608 [PMID 28238834]; N(alpha)-methyl-L-tryptophan [PMID 31054353]; Rosiglitazone [PMID 16982809]; T-2 toxin [PMID 31863870]; Vincristine [PMID 23649840]; all-trans-retinoic acid [PMID 20530235, 33167477]; aristolochic acid A [PMID 33212167]; benzo[a]pyrene [PMID 19770486, 20064835, 27901495, 30157460]; benzo[a]pyrene diol epoxide I [PMID 19150397]; bis(2-ethylhexyl) phthalate [PMID 31163220]; bisphenol A [PMID 31601247]; carbamazepine [PMID 25979313]; cobalt dichloride [PMID 22202117]; copper(II) sulfate [PMID 19549813]; diethylstilbestrol [PMID 19371625]; dioxygen [PMID 24236059]; dorsomorphin [PMID 27188386]; entinostat [PMID 26272509, 27188386]; ethyl methanesulfonate [PMID 23649840].
RAB20 is affected by formaldehyde [PMID 23649840]; fulvestrant [PMID 31601247]; glycidyl methacrylate [PMID 36641056]; iron dichloride [PMID 35984750]; mercury dibromide [PMID 26272509, 27188386]; methotrexate [PMID 24449571]; methyl methanesulfonate [PMID 23649840]; methylmercury chloride [PMID 28001369]; nickel atom [PMID 24768652]; p-chloromercuribenzoic acid [PMID 26272509, 27188386]; panobinostat [PMID 26272509, 27188386]; paracetamol [PMID 21420995, 29067470]; phenylmercury acetate [PMID 26272509, 27188386]; quercetin [PMID 21632981]; silicon dioxide [PMID 25895662]; sulforaphane [PMID 31838189]; sunitinib [PMID 31533062]; trichostatin A [PMID 24935251, 26272509, 27188386]; valproic acid [PMID 19101580, 19136453, 21427059, 23179753, 24383497, 24935251 and 5 more]; vorinostat [PMID 26272509, 27188386]; zearalenone [PMID 19371625]; zinc dichloride [PMID 22202117]; zinc sulfate [PMID 16330358].
RAB20 is in a complex with RORA.